Caption: A model of MCH‐MCHR1 signaling in cilia length shortening. PDLIM5 is the most significant key factor for MCHR1‐mediated shortening of cilia length. Alpha‐actinin 1/4 as an F‐actin regulator by cross‐linking F‐actin is a crucial downstream target of the PDLIM5 signaling pathway that causes MCHR1‐induced cilia shortening. First, MCH binds to MCHR1 on the cilium, resulting in the activation of Gi/o‐Akt and Gi/o‐JNK to transiently increase PDLIM5 mRNA expression (treatment with MCH for 2 h). This leads to the upregulation of its protein products. Next, treatment with MCH for 4 and 6 h increases the expression of alpha‐actinin 1 and 4 mRNA and protein expression, which interact with PDLIM5. This upregulation is blocked by PDLIM5 knockdown, suggesting a link between alpha‐actinin 1/4 and PDLIM5. Alpha‐actinin 1/4 mRNA expression is not upregulated at early time points, indicating that upregulated PDLIM5 initially binds to the constitutive preexisting alpha‐actinin 1/4, which leads to the rearrangement of actin filaments (actin polymerization, actin bundling). The actin network participates in cilia lengthening through the effect on the long‐range intracellular trafficking of vesicles to the ciliary base., , It is conceivable, therefore, that a larger actin meshwork elicited by the PDLIM5‐alpha‐actinin 1/4 complex might not allow the arrival of materials at the centrosome that are necessary for its maintenance, resulting in ciliary shortening
Paper: Ciliary GPCR‐based transcriptome as a key regulator of cilia length control. Yuki Kobayashi, et al. FASEB Bioadv. 2021 Sep;3(9):744-767. PMC8409570, F9
Pathway figure: Ciliary GPCR‐based transcriptome as a key regulator of cilia length control
